MNXR130571: isovaleryl-CoA dehydrogenase

Reaction: 2-methylpropanoyl-CoA (MNXM1104531) + Electron-transferring flavoprotein (MNXM2228) = 2-methylpropenoyl-CoA (MNXM1104781) + Reduced electron-transferring flavoprotein (MNXM162270)
Not balanced or not checked.
Compounds:
- 2-methylpropanoyl-CoA (MNXM1104531; chebi:57338), C25H38N7O17P3S, charge -4, SMILES CC(C)C(=O)SCCNC(=O)CCNC(=O)[C@H](O)C(C)(C)COP(=O)([O-])OP(=O)([O-])OC[C@H]1O[C@@H](N2C=NC3=C2N=CN=C3N)[C@H](O)[C@@H]1OP(=O)([O-])[O-]
- Electron-transferring flavoprotein (MNXM2228; keggC:C04253)
- 2-methylpropenoyl-CoA (MNXM1104781; chebi:62500), C25H36N7O17P3S, charge -4, SMILES C=C(C)C(=O)SCCNC(=O)CCNC(=O)[C@H](O)C(C)(C)COP(=O)([O-])OP(=O)([O-])OC[C@H]1O[C@@H](N2C=NC3=C2N=CN=C3N)[C@H](O)[C@@H]1OP(=O)([O-])[O-]
- Reduced electron-transferring flavoprotein (MNXM162270; keggC:C04570)
EC numbers: 1.3.8.4 (isovaleryl-CoA dehydrogenase)

The same reaction in each source database:
- SABIO-RK 11527: 2-Methylpropanoyl-CoA + Electron-transferring flavoprotein = 2-Methylprop-2-enoyl-CoA + Reduced electron-transferring flavoprotein
